A tailoring enzyme of natural product biosynthesis.

Organism: Oryza sativa subsp. japonica (Rice)
Cofactors: Heme
Oxidation of syn-pimara-7,15-diene to, sequentially, syn-pimara-7,15-dien-19-ol, syn-pimara-7,15-dien-19-al, and syn-pimara-7,15-dien-19-oic acid. The same behavior with syn-stemod-13(17)-ene

Reaction 1: hydroxylation, monooxygenation, oxidation. Oxidation of primaradien/stemoden-oic acid core structure.
  C=CC1(C)CCC2C(=CCC3C(C)(C)CCCC23C)C1 => C=CC1(C)CCC2C(=CCC3C(C)(C(=O)O)CCCC23C)C1 (Oxidation of syn-pimara-7,15-diene to syn-pimara-7,15-dien-19-oic acid.) [intermediate]
  C=C1CCC23CC1CC2CCC1C3(C)CCCC1(C)C => C=C1CCC23CC1CC2CCC1C3(C)CCCC1(C)C(=O)O (Oxidation of syn-stemod-13(17)-ene to syn-stemod-13(17)-en-19-oic acid) [intermediate]
  reaction SMARTS: [#6:1]1-[#6:2]~[#6:3]-[#6:4]-[#6:5]2-[#6:6](-[#6:7])(-[#6:8])-[#6:9]-[#6:10]-[#6:11]-[#6:12]-1-2-[#6:13]>>[#6:13]-[#6:12]12-[#6:1]-[#6:2]~[#6:3]-[#6:4]-[#6:5]-1-[#6:6](-[#6:8])(-[#6:7](=[#8])-[#8])-[#6:9]-[#6:10]-[#6:11]-2
  EC 1.14.14.111
  evidence: Heterologous expression; doi:10.1111/j.1365-313X.2010.04408.x

References: doi:10.1111/j.1365-313X.2010.04408.x

The enzyme is OsCYP99A3, 9-beta-pimara-7,15-diene oxidase (MITE MITE0000315; uniprot Q0JF01).